astaxanthine
Caenorhabditis elegans, Comparative Toxicogenomics Database, MeSH C005948

Astaxanthine results in increased expression of mRNA:
- acs-2, adh-1, cyp-37B1, dhrs-4, dhs-5, dod-3, F41E6.5, fmo-2, gsto-1, hsp-12.3, ins-2, R04B5.5 (PMID 27527357)

Astaxanthine results in decreased expression of mRNA:
- col-93, dcr-1, mig-38, npa-1 (PMID 27527357)

Astaxanthine results in increased expression of protein:
- sod-3 (PMID 27527357)

Effects on cell and tissue processes:
- astaxanthine results in increased positive regulation of catalase activity, in Tissues (PMID 27527357)
- astaxanthine inhibits the reaction [Paraquat results in increased positive regulation of reactive oxygen species biosynthetic process], in Tissues (PMID 27527357)
- astaxanthine results in increased positive regulation of superoxide dismutase activity, in Tissues (PMID 27527357)
